MetaCyc pathway: achromobactin biosynthesis

8 reactions in ModelSEED biochemistry, ordered through shared intermediates.

1. rxn21985 | citrate:serine ligase | ATP + L-Serine + Citrate <=> PPi + AMP + O-citryl-L-serine
2. rxn21986 | O-citryl-L-serine decarboxylase | H+ + O-citryl-L-serine => CO2 + O-citryl-ethanolamine
3. rxn21988 | O-citryl-ethanolamine:diaminobutyrate ligase | ATP + L-2,4-Diaminobutyrate + O-citryl-ethanolamine <=> PPi + AMP + H+ + diaminobutyryl-citryl-ethanolamine | dG'0 -8.1 +/- 0.5 kcal/mol (eQuilibrator)
4. rxn21989 | alpha-ketoglutaryl-diaminobutyryl-citryl-ethanolamine synthetase | ATP + 2-Oxoglutarate + diaminobutyryl-citryl-ethanolamine <=> PPi + AMP + H+ + alpha-ketoglutaryl-diaminobutyryl-citryl-ethanolamine
5. rxn21991 | alpha-ketoglutaryl-diaminobutyryl-citryl-ethanolamine:alpha-ketoglutarate ligase | ATP + 2-Oxoglutarate + alpha-ketoglutaryl-diaminobutyryl-citryl-ethanolamine <=> PPi + AMP + H+ + achromobactin
6. rxn21992 | diaminobutyryl-citryl-ethanolamino-alpha-ketoglutarate:alpha-ketoglutarate ligase | ATP + 2-Oxoglutarate + diaminobutyryl-citryl-ethanolamino-alpha-ketoglutarate <=> PPi + AMP + H+ + achromobactin
7. rxn21987 | citrate:ethanolamine ligase | ATP + Citrate + Aminoethanol <=> PPi + AMP + O-citryl-ethanolamine
8. rxn21990 | diaminobutyryl-citryl-ethanolamino-alpha-ketoglutarate synthetase | ATP + 2-Oxoglutarate + diaminobutyryl-citryl-ethanolamine <=> PPi + AMP + H+ + diaminobutyryl-citryl-ethanolamino-alpha-ketoglutarate

Classes: Siderophore Biosynthesis; Secondary Metabolite Biosynthesis